Organism: Bos taurus
Type: enzyme
EC: 2.3.1.225, 2.3.1.-
General function: Involved in acyltransferase activity
Specific function: Endoplasmic reticulum palmitoyl acyltransferase that mediates palmitoylation of proteins such as AMFR, CALX, ITPR1 and TFRC. Palmitoylates calnexin (CALX), which is required for its association with the ribosome-translocon complex and efficient folding of glycosylated proteins. Mediates palmitoylation of AMFR, promoting AMFR distribution to the peripheral endoplasmic reticulum. Together with SELENOK, palmitoylates ITPR1 in immune cells, leading to regulate ITPR1 stability and function.

Associated metabolites
Palmityl-CoA

Protein: Probable palmitoyltransferase ZDHHC6 (gene ZDHHC6, UniProt Q2HJ95, BMDBP00247)